A KEGG ortholog group

[Pathways]
  ABC transporters (map02010)

[Functional classification]
  KEGG Orthology (KO) > Brite Hierarchies > Protein families: signaling and cellular processes > Transporters
  Transporters > ABC transporters, prokaryotic type > Mineral and organic ion transporters > Molybdate/tungstate transporter

Name of this ortholog: molybdate/tungstate transport system substrate-binding protein
KEGG ortholog K15495
Symbol: wtpA

[Cross-references]
  COG: COG0725
  TC: 3.A.1.6.5 3.A.1.6.6 3.A.1.6.8 3.A.1.6.9

[References]
  Bevers LE et al. Tungsten transport protein A (WtpA) in Pyrococcus furiosus: the first member of a new class of tungstate and molybdate transporters. J Bacteriol 188:6498-505 (2006) doi:10.1128/JB.00548-06
